3-dehydro-L-gulonate 2-dehydrogenase
KEGG ortholog K08092
Symbol: dlgD
EC: 1.1.1.130

## Reactions catalysed
  3-Dehydro-L-gulonate + NAD+ <=> (4R,5S)-4,5,6-Trihydroxy-2,3-dioxohexanoate + NADH + H+ (R02637)
  3-Dehydro-L-gulonate + NADP+ <=> (4R,5S)-4,5,6-Trihydroxy-2,3-dioxohexanoate + NADPH + H+ (R02639)

## Pathways
  Pentose and glucuronate interconversions (map00040)
  Ascorbate and aldarate metabolism (map00053)
  Metabolic pathways (map01100)

## Functional classification
  Enzymes > 1. Oxidoreductases > 1.1  Acting on the CH-OH group of donors > 1.1.1  With NAD+ or NADP+ as acceptor > 1.1.1.130  3-dehydro-L-gulonate 2-dehydrogenase

## Genes in model organisms
  Escherichia coli K-12 MG1655: yiaK

## Cross-references
  COG: COG2055
  GO: 0047559

## References
  Yew WS and Gerlt JA. Utilization of L-ascorbate by Escherichia coli K-12: assignments of functions to products of the yjf-sga and yia-sgb operons. J Bacteriol 184:302-6 (2002) doi:10.1128/JB.184.1.302-306.2002
